Reaction: NH3 + Succinate semialdehyde + Cyanide <-> H2O + gamma-Amino-gamma-cyanobutanoate (SABIO-RK)